Pathway figure: Metabolic pathways of monoamines
Paper: Monoamines, Insulin and the Roles They Play in Associative Learning in Pond Snails. Yuki Totani, et al. Front Behav Neurosci. 2019;13:65. PMC6454038, Figure 2
Candidate Homo sapiens genes, from OCR of the figure and alias matching: TYR, TYRP1

Caption: Metabolic pathways of monoamines. (A) 5-HT metabolic pathway. (B) Octopamine/dopamine metabolic pathway. Only the monoamines that we could measure in the high-performance liquid chromatography (HPLC) assay for the Lymnaea central nervous system (CNS) are indicated. This figure was modified from Aonuma et al. (). This article was published in Biophys. Physicobiol., and thus the reuse of contents is permitted by the CC BY 4.0 license.
